Relations of Homo sapiens INSIG2 in PhosphoSitePlus, through Pathway Commons

INSIG2 has its phosphorylation controlled by PCK1 [PMID 32322062, 33842305].